Rev-mediated nuclear export of HIV-1 RNA
Signed pathway graph from Reactome. Organism: Homo sapiens.
Genes (3): RANBP1, RANGAP1, XPO1

RANGAP1 activates or gives rise to (+) Ran-GDP
Ran-GTP is a complex of RanBP1:Ran-GTP:CRM1:Rev-bound mRNA complex
Ran-GTP activates or gives rise to (+) phosphate; Ran-GDP
RANBP1 is released or formed from RanBP1:Ran-GTP:CRM1:Rev-bound mRNA complex
RANBP1 activates or gives rise to (+) Ran-GDP
RanBP1:Ran-GTP:CRM1:Rev-bound mRNA complex is a complex of RANBP1, Rev multimer-bound HIV-1 mRNA:Crm1:Ran:GTP
XPO1 is released or formed from RanBP1:Ran-GTP:CRM1:Rev-bound mRNA complex
Rev is released or formed from RanBP1:Ran-GTP:CRM1:Rev-bound mRNA complex
EMBL:AF033819 EMBL:AF033819 is released or formed from RanBP1:Ran-GTP:CRM1:Rev-bound mRNA complex
Rev-bound HIV-1 mRNA is a complex of EMBL:AF033819 EMBL:AF033819, Rev
Rev-bound HIV-1 mRNA activates or gives rise to (+) Rev multimer-bound HIV-1 mRNA
Rev multimer-bound HIV-1 mRNA:CRM1 complex is a complex of XPO1, Rev multimer-bound HIV-1 mRNA
Rev multimer-bound HIV-1 mRNA:Crm1:Ran:GTP is a complex of Rev multimer-bound HIV-1 mRNA:Crm1:Ran:GTP:NPC, Rev multimer-bound HIV-1 mRNA:CRM1 complex, Ran-GTP
Rev multimer-bound HIV-1 mRNA:Crm1:Ran:GTP activates or gives rise to (+) Ran-GDP
Rev multimer-bound HIV-1 mRNA:Crm1:Ran:GTP:NPC is a complex of Rev multimer-bound HIV-1 mRNA:Crm1:Ran:GTP, Nuclear Pore Complex (NPC)
Nuclear Pore Complex (NPC) is a complex of Rev multimer-bound HIV-1 mRNA:Crm1:Ran:GTP:NPC